Host–microbial metabolites interplay in health and chronic inflammatory disorders
Connecting the Dots Between Inflammatory Bowel Disease and Metabolic Syndrome: A Focus on Gut-Derived Metabolites. Andrea Verdugo-Meza, et al. Nutrients. 2020 May;12(5):1434. PMC7285036, F1

The host–microbial metabolites interplay in health and chronic inflammatory disorders. Gut microbes produce metabolites that act either at local tissue or remotely in the liver and pancreas (A). In inflammatory bowel disease (IBD), damage to intestinal permeability is associated with changes in microbiota composition (dysbiosis). Consequently, this disrupts the homeostasis of microbial-derived metabolites, leading to increased inflammatory potential locally and systematically (B). Ultimately, protective metabolites (SCFA, SBA and indoles) are decreased, whereas pre-disorder metabolites such as BCAA are increased. This further disrupts the energy metabolism by impairing the insulin signaling pathway and accumulating fat droplets in the liver, as a result of developing hepatic (NAFLD) and pancreatic disorders (AP, T1D and T2D). The production of two energy regulating hormones, GLP-1 and PYY, is triggered by the secretion of SCFA (butyrate). With decreased SCFA in disease state, production of GLP-1 and PYY is also limited, therefore worsening the disrupted energy metabolism. AP: acute pancreatitis; BA: bile acid; BCAA: branched-chain amino acid; GLP-1: glucagon-like peptide 1; NAFLD: non-alcoholic fatty liver disease; ROS: reactive oxygen species; PYY: peptide YY; SBA: secondary bile acid; SCFA: short-chain fatty acids; T1D: type 1 diabetes; T2D: type 2 diabetes.
